Curated chemical-gene interactions, Comparative Toxicogenomics Database
Organism: Homo sapiens

Effects on cell and tissue processes:
- the compound affects ATP metabolic process, in Hep G2 Cells (PMID 32949729)
- the compound affects ATP metabolic process, in Induced Pluripotent Stem Cells (PMID 32949729)
- the compound affects ATP metabolic process, in Neural Stem Cells (PMID 32949729)
- [the compound affects ATP metabolic process] which results in decreased abundance of Adenosine Triphosphate, in Hep G2 Cells (PMID 32949729)
- [the compound affects ATP metabolic process] which results in decreased abundance of Adenosine Triphosphate, in Induced Pluripotent Stem Cells (PMID 32949729)
- [the compound affects ATP metabolic process] which results in decreased abundance of Adenosine Triphosphate, in Neural Stem Cells (PMID 32949729)
- the compound results in increased negative regulation of cell population proliferation, in Hep G2 Cells (PMID 32949729)
- the compound results in increased negative regulation of cell population proliferation, in Induced Pluripotent Stem Cells (PMID 32949729)
- the compound results in increased negative regulation of cell population proliferation, in Neural Stem Cells (PMID 32949729)

Compound: 3,3'-iminodipropionitrile (MeSH C008110)
